FUS
Organism: Homo sapiens

Complexes listed under this subunit:
1. FUS x9 [PDB; PDB:5w3n, PDB:7vqq, PDB:6bzp, PDB:6xfm]